Astragalus root (JP19)
KEGG drug D06687

[Properties]
* Source: Astragalus membranaceus, Astragalus mongholicus, Astragalus
* Component: 2',4'-dihydroxy-5,6-dimethoxyisoflavone, l-Canavanine, Phenol glycoside, Saponin, Isoflavone, gamma-Aminobutyric acid, beta-Sitosterol, beta-D-Glucopyranoside, Isoflavone glucoside, Formononetin, Astrapterocarpan, Cycloaraloside C, Cycloaraloside F, Isoastragaloside I, Isoastragaloside II, Astragaloside I, Astragaloside II, Astragaloside III, Astragaloside IV, Astragaloside V, Astragaloside VI, Astragaloside VII, 3-Hydroxy-9,10-dimethoxypterocarpan

[Efficacy]
* Antihypertensive, Diuretic

[Classification]
* Therapeutic category of drugs in Japan > 5  Crude drugs and Chinese medicine formulations > 51  Crude drugs > 510  Crude drugs > 5100  Crude drugs
* Classification of Japanese OTC drugs > Nourishing tonics and health supplements > 43 Vitamin containing supplements
* Classification of Japanese OTC drugs > Nourishing tonics and health supplements > 46 Crude drugs
* Risk category of Japanese OTC drugs > Third-class OTC drugs > Crude drugs > Astragalus root
* Traditional Chinese Medicine in Japan > Crude drugs > Drugs for Qi > Drugs for replenishing Qi
* Traditional Chinese Medicine in Japan > Crude drugs > Drugs for pus discharge > Drugs for pus discharge
* Crude drugs > Dicot plants: rosids > Fabaceae (pea family)
* Drugs listed in the Japanese Pharmacopoeia > Crude drugs

[Comment]
* Fabaceae (pea family) Astragalus root
* Major component: Formononetin
* Therapeutic category: 5100
* Product: D06687<JP>

[Cross-references]
* PubChem: 47208338
